ModelSEED biochemistry: compounds

Benzyl (2R,3S)-2-methyl-3-hydroxybutanoate (cpd02778): formula C12H16O3, charge 0, mass 208.0; SMILES C[C@H](O)[C@@H](C)C(=O)OCc1ccccc1; InChIKey VDARBCCMTDKLBW-ZJUUUORDSA-N; synonyms 3-hydroxy-2-methyl-butanoic acid benzyl ester; benzyl (2R,3S)-3-hydroxy-2-methylbutanoate; KEGG C04561; MetaCyc BENZYL-2R3S-2-METHYL-3-HYDROXYBUTANOA; ChEBI 16239; reaction: NADP + Benzyl (2R,3S)-2-methyl-3-hydroxybutanoate <=> NADPH + H+ + Benzyl 2-methyl-3-oxobutanoate (rxn03033)
Benzyl (2S,3S)-2-methyl-3-hydroxybutanoate (cpd02779): formula C12H16O3, charge 0, mass 208.0; SMILES C[C@H](O)[C@H](C)C(=O)OCc1ccccc1; InChIKey VDARBCCMTDKLBW-UWVGGRQHSA-N; KEGG C04562
S-(N-Hydroxy-N-methylcarbamoyl)glutathione (cpd02781): formula C12H19N4O8S, charge -1, mass 379.0; SMILES CN(O)C(=O)SC[C@H](NC(=O)CC[C@H]([NH3+])C(=O)[O-])C(=O)NCC(=O)[O-]; InChIKey RITFSVQFPRZDHQ-BQBZGAKWSA-M; KEGG C04572
2-Deoxy-2,3-dehydro-N-acetylneuraminic acid (cpd02789): formula C11H16NO8, charge -1, mass 290.0; SMILES CC(=O)N[C@H]1[C@H]([C@H](O)[C@H](O)CO)OC(C(=O)[O-])=C[C@@H]1O; InChIKey JINJZWSZQKHCIP-UFGQHTETSA-M; synonyms 2-deoxy-2,3-dehydro-N-acetylneuraminate; 5-acetamido-2,6-anhydro-3,5-dideoxy-D-glycero-D-galacto-non-2-enonate; Neu2en5Ac; KEGG C04580; MetaCyc CPD-23638; reaction: N-Acetyl-alpha-neuraminate => H2O + 2-Deoxy-2,3-dehydro-N-acetylneuraminic acid (rxn60395)
6-Hydroxyl-1,6-dihydropurine ribonucleoside (cpd02792): formula C10H14N4O5, charge 0, mass 270.0; SMILES OC[C@H]1O[C@@H](n2cnc3c2N=CN[C@@H]3O)[C@H](O)[C@@H]1O; InChIKey WGRXVKRHIMUTPD-HRNNJVHXSA-N; synonyms (6R)-1,6-Dihydroinosine; (6R)-1,6-dihydro-Inosine; KEGG C04583
6-Imino-5-oxocyclohexa-1,3-dienecarboxylate (cpd02793): formula C7H4NO3, charge -1, mass 150.0; SMILES N=C1C(=O)C=CC=C1C(=O)[O-]; InChIKey BQEPLNUEGNSUTM-UHFFFAOYSA-M; synonyms 6-imino-5-oxocyclohexa-1,3-diene-1-carboxylate; KEGG C04584; MetaCyc CPD-386; ChEBI 57583; reaction: O2 + 3-Hydroxyanthranilate => H2O2 + 6-Imino-5-oxocyclohexa-1,3-dienecarboxylate (rxn01928)
Diethyl (2R,3R)-2-methyl-3-hydroxysuccinate (cpd02794): formula C9H16O5, charge 0, mass 204.0; SMILES CCOC(=O)[C@H](C)[C@@H](O)C(=O)OCC; InChIKey UNVUFOXAXGOVFT-RNFRBKRXSA-N; synonyms 2-hydroxy-3-methyl-succinic acid diethyl ester; diethyl (2R,3R)-2-hydroxy-3-methylbutanedioate; KEGG C04586; MetaCyc DIETHYL-2R3R-2-METHYL-3-HYDROXYSUCCIN; ChEBI 17132; reaction: NADP + Diethyl (2R,3R)-2-methyl-3-hydroxysuccinate <=> NADPH + H+ + Diethyl oxalpropionate (rxn03045)
Diethyl (2S,3R)-2-methyl-3-hydroxysuccinate (cpd02795): formula C9H16O5, charge 0, mass 204.0; SMILES CCOC(=O)[C@@H](C)[C@@H](O)C(=O)OCC; InChIKey UNVUFOXAXGOVFT-NKWVEPMBSA-N; KEGG C04587
UDP-N-acetyl-D-galactosamine 4,6-bissulfate (cpd02796): formula C17H23N3O23P2S2, charge -4, mass 763.0; SMILES CC(=O)N[C@H]1[C@@H](OP(=O)([O-])OP(=O)([O-])OC[C@H]2O[C@@H](n3ccc(=O)[nH]c3=O)[C@H](O)[C@@H]2O)O[C@H](COS(=O)(=O)[O-])[C@H](OS(=O)(=O)[O-])[C@@H]1O; InChIKey LPADIYKTUSHKJJ-ACMLXWNCSA-J; synonyms UDP-N-acetyl-alpha-D-galactosamine 4,6-bissulfate; KEGG C04589; MetaCyc UDP-ACETYL-ETCETERA-BISSULFATE; ChEBI 132115; reaction: Adenosine 3-5-bisphosphate + H+ + UDP-N-acetyl-D-galactosamine 4,6-bissulfate => 3-phosphoadenylylsulfate + UDP-N-acetyl-D-galactosamine 4-sulfate (rxn03088)
5-(3,4-Diacetoxybut-1-ynyl)-2,2'-bithiophene (cpd02806): formula C16H14O4S2, charge 0, mass 334.0; SMILES CC(=O)OCC(C#Cc1ccc(-c2cccs2)s1)OC(C)=O; InChIKey RGIIXLVKXLFDLP-UHFFFAOYSA-N; synonyms 1-(2,2'-bithien-5-yl)but-1-yne-3,4-diyl diacetate; KEGG C04606; MetaCyc 5-34-DIACETOXYBUT-1-YNYL-22-BITHIOP; ChEBI 16013; reaction: H2O + 5-(3,4-Diacetoxybut-1-ynyl)-2,2'-bithiophene => Acetate + H+ + 5-(3-Hydroxy-4-acetoxybut-1-ynyl)-2,2'-bithiophene (rxn03119)
D-Galactosyl-3-N-acetyl-beta-D-galactosamine (cpd02808): formula C14H25NO11, charge 0, mass 383.0; SMILES CC(=O)N[C@@H]1[C@@H](O[C@@H]2O[C@H](CO)[C@H](O)[C@H](O)[C@H]2O)[C@@H](O)[C@@H](CO)O[C@H]1O; InChIKey HMQPEDMEOBLSQB-UFLFEMAHSA-N; synonyms beta-D-Galp-(1->3)-beta-D-GalpNAc; beta-D-galactosyl-(1->3)-N-acetyl-beta-D-galactosamine; KEGG C04610; MetaCyc CPD-8546; reaction: H2O + D-Galactosyl-3-(N-acetyl-beta-D-galactosaminyl)-L-serine <=> L-Serine + D-Galactosyl-3-N-acetyl-beta-D-galactosamine (rxn03121)
Indol-3-ylacetyl-myo-inositol L-arabinoside (cpd02809): formula C21H27NO11, charge 0, mass 469.0; SMILES O=C(Cc1c[nH]c2ccccc12)O[C@@H]1[C@H](O)[C@@H](O)[C@H](O[C@@H]2OC[C@H](O)[C@H](O)[C@H]2O)[C@@H](O)[C@@H]1O; InChIKey RBVNENAKUTUHCM-WLTDUWBPSA-N; KEGG C04611; reaction: UDP-L-arabinose + Indole-3-acetyl-myo-inositol <=> UDP + H+ + Indol-3-ylacetyl-myo-inositol L-arabinoside (rxn03011)
3-(alpha-D-Mannosyl)-beta-D-mannosyl-R (cpd02811): formula C12H21O11R, charge 0, mass 342.0; SMILES *O[C@@H]1O[C@H](CO)[C@@H](O)[C@H](O[C@H]2O[C@H](CO)[C@@H](O)[C@H](O)[C@@H]2O)[C@@H]1O; synonyms alpha-D-Mannosyl-1,3-(R1)-beta-D-mannosyl-R2; alpha-D-mannosyl-1,3-(R1)-beta-D-mannosyl-R2; an alpha-D-Man-(1->3)-beta-D-Man-R; KEGG C04614; MetaCyc ALPHA-D-MANNOSYL-13-R1-BETA-D-MANNOSY, alpha-D-Man-13-beta-D-Man-R; reaction: UDP-N-acetylglucosamine + 3-(alpha-D-Mannosyl)-beta-D-mannosyl-R <=> UDP + H+ + 3-(2-[N-Acetyl-beta-D-glucosaminyl]-alpha-D-mannosyl)-beta-D- mannosyl-R (rxn17492)
(E)-2-(2-Furyl)-3-(5-nitro-2-furyl)acrylamide (cpd02813): formula C11H8N2O5, charge 0, mass 248.0; SMILES NC(=O)/C(=C/c1ccc([N+](=O)[O-])o1)c1ccco1; InChIKey LYAHJFZLDZDIOH-SOFGYWHQSA-N; synonyms (2E)-2-(2-furyl)-3-(5-nitro-2-furyl)prop-2-enamide; KEGG C04621; MetaCyc CPD-2204; ChEBI 15659; reaction: (E)-2-(2-Furyl)-3-(5-nitro-2-furyl)acrylamide <=> (Z)-2-(2-Furyl)-3-(5-nitro-2-furyl)acrylamide (rxn03125)
(Z)-2-(2-Furyl)-3-(5-nitro-2-furyl)acrylamide (cpd02814): formula C11H8N2O5, charge 0, mass 248.0; SMILES NC(=O)/C(=C\c1ccc([N+](=O)[O-])o1)c1ccco1; InChIKey LYAHJFZLDZDIOH-VURMDHGXSA-N; synonyms (2Z)-2-(2-furyl)-3-(5-nitro-2-furyl)prop-2-enamide; 2-(2-Furyl)-3-(5-nitro-2-furyl)acrylamide; AF 2; AF-2; Furylfuramide; KEGG C04622, C19558; MetaCyc Z-2-2-FURYL-3-5-NITRO-2-FURYLACRYL; ChEBI 15660; reaction: (E)-2-(2-Furyl)-3-(5-nitro-2-furyl)acrylamide <=> (Z)-2-(2-Furyl)-3-(5-nitro-2-furyl)acrylamide (rxn03125)
Trimethylamine(alkyl-substituted derivatives) (cpd02818): formula C3H10N, charge 1, mass 60.0
(2S,3S)-2-Hydroxytridecane-1,2,3-tricarboxylate (cpd02837): formula C16H25O7, charge -3, mass 329.0; SMILES CCCCCCCCCC[C@H](C(=O)[O-])C(O)(CC(=O)[O-])C(=O)[O-]; InChIKey DQIHPEKINXOMBM-WBMJQRKESA-K; synonyms (1S,2S)-1-decyl-2-hydroxypropane-1,2,3-tricarboxylate; KEGG C04655; MetaCyc HYDROXYTRIDECANE-ETCETERA-TRICARBOXYLATE; ChEBI 57430; reaction: CoA + H+ + (2S,3S)-2-Hydroxytridecane-1,2,3-tricarboxylate <=> H2O + Oxaloacetate + Lauroyl-CoA (rxn02652)
3'-Deoxydihydrostreptomycin 6,3''-bis-phosphate (cpd02839): formula C21H42N7O17P2, charge -1, mass 728.0; SMILES C[NH2+][C@@H]1[C@H](O[C@H]2[C@H](O[C@H]3[C@H](O)[C@@H](OP(=O)([O-])[O-])[C@H]([NH+]=C(N)N)[C@@H](O)[C@@H]3[NH+]=C(N)N)O[C@@H](C)[C@@H]2CO)O[C@@H](CO)[C@H](O)[C@H]1OP(=O)([O-])[O-]; InChIKey PVNBAUCASRIGKP-AWMQQPGVSA-M; KEGG C04660
3alpha,7alpha,12beta-Trihydroxy-5beta-cholanate (cpd02840): formula C24H39O5, charge -1, mass 407.0; SMILES C[C@H](CCC(=O)[O-])[C@H]1CC[C@H]2[C@@H]3[C@H](O)C[C@@H]4C[C@H](O)CC[C@]4(C)[C@H]3C[C@@H](O)[C@]12C; InChIKey BHQCQFFYRZLCQQ-KRHHAYMPSA-M; synonyms 12-epicholate; 12-epicholic acid; 3alpha,7alpha,12beta-Trihydroxy-5beta-cholanic acid; 3alpha,7alpha,12beta-trihydroxy-5beta-cholan-24-oate; 3alpha,7alpha,12beta-trihydroxy-5beta-cholanic acid; KEGG C04661; MetaCyc CPD-1085; ChEBI 15755; reaction: NADP + 3alpha,7alpha,12beta-Trihydroxy-5beta-cholanate <=> NADPH + H+ + 3alpha,7alpha-Dihydroxy-12-oxo-5beta-cholanate (rxn02498)
5-Amino-1-ribofuranosylimidazole-4-carboxyamide (cpd02841): formula C9H14N4O5, charge 0, mass 273.0; SMILES NC(=O)c1ncn([C@@H]2O[C@H](CO)[C@@H](O)[C@H]2O)c1N; InChIKey RTRQQBHATOEIAF-UUOKFMHZSA-N; synonyms 5-Amino-1-beta-D-ribofuranosylimidazole-4-carboxamide; 5-Aminoimidazole-4-carboxamide-1-beta-D-ribofuranoside; 5-amino-1-(beta-D-ribofuranosyl)-1H-imidazole-4-carboxamide; 5-aminoimidazole-4-carboxamide-1-beta-D-ribofuranoside; AICA riboside; AICA-riboside; Acadesine; acadesine; KEGG C04663; MetaCyc CPD-22415
(1S,4S)-4-Hydroxy-3-oxocyclohexane-1-carboxylate (cpd02844): formula C7H9O4, charge -1, mass 157.0; SMILES O=C([O-])[C@H]1CC[C@H](O)C(=O)C1; InChIKey BYPXGAVDTZXOLE-WHFBIAKZSA-M; KEGG C04670; MetaCyc CPD-1945; ChEBI 57414; reaction: NAD + (1S,3R,4S)-3,4-Dihydroxycyclohexane-1-carboxylate <=> NADH + H+ + (1S,4S)-4-Hydroxy-3-oxocyclohexane-1-carboxylate (rxn03626)
m-Carboxyphenyl phenylacetamidomethylphosphonate (cpd02852): formula C16H14NO6P, charge -2, mass 347.0; SMILES O=C(Cc1ccccc1)NCP(=O)([O-])Oc1cccc(C(=O)[O-])c1; InChIKey PQNMYMXNEUQFAJ-UHFFFAOYSA-L; KEGG C04684
(1S,3R,4S)-3,4-Dihydroxycyclohexane-1-carboxylate (cpd02855): formula C7H11O4, charge -1, mass 159.0; SMILES O=C([O-])[C@H]1CC[C@H](O)[C@H](O)C1; InChIKey PTPROPUVXIZJPL-HCWXCVPCSA-M; KEGG C04687; MetaCyc CPD-1944; ChEBI 57413; reaction: NAD + (1S,3R,4S)-3,4-Dihydroxycyclohexane-1-carboxylate <=> NADH + H+ + (1S,4S)-4-Hydroxy-3-oxocyclohexane-1-carboxylate (rxn03626)
Methyl-2-alpha-L-fucopyranosyl-beta-D-galactoside (cpd02860): formula C13H24O10, charge 0, mass 340.0; SMILES CO[C@@H]1O[C@H](CO)[C@H](O)[C@H](O)[C@H]1O[C@@H]1O[C@@H](C)[C@@H](O)[C@@H](O)[C@@H]1O; InChIKey ZUPSABSQBFCIOU-IBVRSMRASA-N; synonyms methyl 2-O-(6-deoxy-alpha-L-galactopyranosyl)-beta-D-galactopyranoside; KEGG C04698; MetaCyc CPD-8198; ChEBI 17512; reaction: H2O + Methyl-2-alpha-L-fucopyranosyl-beta-D-galactoside <=> L-Fucose + Methyl beta-D-galactoside (rxn02977)
1-(beta-D-Galactosyl)-2-(2-hydroxyacyl)sphingosine (cpd02866): formula C26H49NO9R, charge 1, mass 519.0; SMILES *C(=O)C(O)[NH2+]C(CO[C@@H]1O[C@H](CO)[C@H](O)[C@H](O)[C@H]1O)C(O)/C=C/CCCCCCCCCCCCC; KEGG C04708; reaction: UDP-galactose + 2-(2-Hydroxyacyl)sphingosine <=> UDP + H+ + 1-(beta-D-Galactosyl)-2-(2-hydroxyacyl)sphingosine (rxn06653)
3'-Deoxydihydrostreptomycin 3'alpha,6-bisphosphate (cpd02867): formula C21H42N7O17P2, charge -1, mass 728.0; SMILES C[NH2+][C@@H]1[C@H](O[C@H]2[C@H](O[C@H]3[C@H](O)[C@@H](OP(=O)([O-])[O-])[C@H]([NH+]=C(N)N)[C@@H](O)[C@@H]3[NH+]=C(N)N)O[C@@H](C)[C@@H]2COP(=O)([O-])[O-])O[C@@H](CO)[C@H](O)[C@H]1O; InChIKey GAODGIPKEKRVEC-MLIDHZNVSA-M; KEGG C04709
5-(3-Hydroxy-4-acetoxybut-1-ynyl)-2,2'-bithiophene (cpd02868): formula C14H12O3S2, charge 0, mass 292.0; SMILES CC(=O)OCC(O)C#Cc1ccc(-c2cccs2)s1; InChIKey PNRXZPUOVXRYEX-UHFFFAOYSA-N; synonyms 1-acetoxy-4-[2,2']bithiophenyl-5-ylbut-3-yn-2-ol; 4-(2,2'-bithien-5-yl)-2-hydroxybut-3-yn-1-yl acetate; KEGG C04711; MetaCyc 5-3-HYDROXY-4-ACETOXYBUT-1-YNYL-22-B; ChEBI 17229; reaction: H2O + 5-(3,4-Diacetoxybut-1-ynyl)-2,2'-bithiophene => Acetate + H+ + 5-(3-Hydroxy-4-acetoxybut-1-ynyl)-2,2'-bithiophene (rxn03119)
(25S)-5beta-Spirostan-3beta-ol 3-O-beta-D-glucoside (cpd02872): formula C33H54O8, charge 0, mass 578.0; SMILES C[C@H]1CC[C@@]2(OC1)O[C@H]1C[C@H]3[C@@H]4CC[C@@H]5C[C@@H](O[C@@H]6O[C@H](CO)[C@@H](O)[C@H](O)[C@H]6O)CC[C@]5(C)[C@H]4CC[C@]3(C)[C@H]1[C@@H]2C; InChIKey ZNEIIZNXGCIAAL-TXUJEBAWSA-N; synonyms (25S)-5-beta-spirostan-3-beta-ol 3-0-beta-D-glucoside; (25S)-5beta-spirostan-3beta-yl beta-D-glucopyranoside; (25S)-5beta-spirostan-3beta-yl beta-D-glucoside; Asparagoside A; KEGG C08886; MetaCyc CPD-1947; ChEBI 15579; reaction: UDP-glucose + Sarsasapogenin <=> UDP + H+ + (25S)-5beta-Spirostan-3beta-ol 3-O-beta-D-glucoside (rxn03029)
3alpha,12alpha-Dihydroxy-5beta-cholan-24-oylglycine (cpd02877): formula C26H42NO5, charge -1, mass 448.0; SMILES C[C@@H](CCC(=O)NCC(=O)[O-])[C@H]1CC[C@H]2[C@@H]3CC[C@@H]4C[C@H](O)CC[C@]4(C)[C@H]3C[C@H](O)[C@]12C; InChIKey WVULKSPCQVQLCU-ZGFCPQMKSA-M; KEGG C04721
D-Galactosyl-D-galactosyl-D-glucosyl-N-acylsphingosine (cpd02895): formula C37H66NO18R, charge 0, mass 813.0; reaction: H2O + D-Galactosyl-D-galactosyl-D-glucosyl-N-acylsphingosine <=> Galactose + LacCer (rxn02492)